Pathway figure: Bypass Sec14p mechanisms
Paper: Pleiotropic Alterations in Lipid Metabolism in Yeast sac1 Mutants: Relationship to “Bypass Sec14p” and Inositol Auxotrophy. Marcos P. Rivas, et al. Mol Biol Cell. 1999 Jul;10(7):2235-2250. PMC25439, F8
Text mining of the figure suggests these Homo sapiens genes: PLD3, PLD6, PLD5, CPT2, PLD4, PLD1, PLD2

Caption: Bypass Sec14p mechanisms. The relevant lipid metabolic pathways and proteins that determine the activity of these pathways are shown. The key lipids (i.e., PtdIns-4-P, PtdCho, and DAG) are indicated in bold. Key proteins and their corresponding sites of action are indicated in the black boxes. We propose two principal mechanisms for bypass Sec14p. First, we suggest that Kes1p, SacIp, and Bsd1p are involved in a PLD regulatory pathway that, in yeast mutants carrying the corresponding bypass Sec14p alleles, results in PLD activation and subsequent production of DAG. This particular pathway recapitulates the physiological function for the PtdIns-bound form of Sec14p (Sec14p∼PI) that we have proposed effects DAG production via regulation of inositol phospholipid metabolism (). Loss of SacIp function results in PtdIns-4-P accumulation that, in turn, either activates Bsd1p (identified by dominant bypass Sec14p alleles; ; ) or inactivates Kes1p (identified by recessive bypass Sec14p alleles; ). The consequence is activation of PLD, which results in DAG production through the metabolism of the PtdOH generated by PLD-mediated hydrolysis of PtdCho. We propose that the excess DAG generated via this route is consumed by the CDP-choline pathway for PtdCho biosynthesis, thereby resulting in the observed activation of this pathway biosynthetic pathway in sac1 mutants. Second, we suggest that dysfunction of any one of the enzymes of the CDP-choline pathway results in the observed recessive bypass Sec14p phenotypes (), because inactivation of the CDP-choline pathway recapitulates the function of PtdCho-bound Sec14p (Sec14p∼PC) (). Although bypass Sec14p via this route also requires PLD activity, there is nonetheless a measurable PLD-independent component to suppression of Sec14p defects by CDP-choline pathway defects.
